Caption: A working model for the FLR2–CPR5–OsEIL1 signaling pathway underlying rice immunity to Magnaporthe oryzae.The receptor-like kinase FLR2, which is localized at the plasma membrane, phosphorylates the N-terminal domain of CPR5 (CPR5-N). This phosphorylation modulates the function of CPR5 in RNA metabolism, influencing the alternative polyadenylation (APA) of OsEIL1 pre-mRNA. The modified poly(A) tail increases the translational efficiency of OsEIL1 mRNA, thereby increasing OsEIL1 protein production. OsEIL1 directly activates the expression of OsRBOHA/B, which leads to reactive oxygen species (ROS) accumulation and coordinates jasmonic acid (JA)-mediated phytoalexin production. These responses promote plant immunity to M. oryzae. This regulatory mechanism warrants further investigation
Paper: Phosphorylation of CPR5 by the receptor-like kinase FLR2 promotes mRNA poly(A) tail processing and immunity to Magnaporthe oryzae in rice. Xiao Luo, et al. Plant Commun. 2025 Jun 09;6(6). PMC12177456, F7
Pathway figure: Working model for the FLR2–CPR5–OsEIL1 signaling pathway underlying rice immunity to Magnaporthe oryzae
